GLYCTK (Homo sapiens): relations recorded in Recon X
Pathway Commons derived these pairs by rule from the database's reactions. Any PMIDs belong to those reactions, and may not test the pair.

GLYCTK catalyses a step that follows the step catalysed by AACS [PMID 4561013, 12623130, 12815048]; AANAT [PMID 4561013, 8661026, 12815048]; ACAT2 [PMID 4561013, 12815048]; ACOT12 [PMID 4561013, 6109001, 12815048, 16951743, 16951744]; ACOT6 [PMID 4561013, 9153233, 10092594, 10578051, 10817395, 10944470 and 6 more]; ACP2 [PMID 3741411, 4561013, 6884990, 10884298, 12239217, 12543708 and 2 more]; ACP3 [PMID 3741411, 4561013, 6884990, 10884298, 12239217, 12543708 and 2 more]; ACP5 [PMID 3741411, 4561013, 6884990, 10884298, 12239217, 12543708 and 2 more]; ACP6 [PMID 3741411, 4561013, 6884990, 10884298, 12239217, 12543708 and 2 more]; ACSL1 [PMID 4561013, 12815048, 15292367]; ACSL3 [PMID 4561013, 12815048, 15292367]; ACSL4 [PMID 4561013, 12815048, 15292367]; AGPAT1 [PMID 4561013, 12815048]; AGPAT2 [PMID 4561013, 12815048]; AGPAT4 [PMID 4561013, 12815048]; AGPAT5 [PMID 4561013, 12815048]; ALDH1A3 [PMID 4561013, 6884990, 12810727, 12815048]; ALDH3A1 [PMID 4561013, 6884990, 12810727, 12815048]; ALDH3B1 [PMID 4561013, 6884990, 12810727, 12815048]; ALDH3B2 [PMID 4561013, 6884990, 12810727, 12815048]; ALPG [PMID 3741411, 4561013, 6884990, 10884298, 12239217, 12543708 and 2 more]; ALPI [PMID 3741411, 4561013, 6884990, 10884298, 12239217, 12543708 and 2 more]; ALPL [PMID 3741411, 4561013, 6884990, 10884298, 12239217, 12543708 and 2 more]; ALPP [PMID 3741411, 4561013, 6884990, 10884298, 12239217, 12543708 and 2 more]; BAAT [PMID 4561013, 9153233, 10092594, 10578051, 10817395, 10884298 and 8 more].
GLYCTK catalyses a step that follows the step catalysed by CHAT [PMID 4561013, 10861222, 12815048]; COASY [PMID 4561013, 12815048]; CPT1A [PMID 44, 1988962, 3955080, 4561013, 7551818, 7977144 and 32 more]; CPT1B [PMID 44, 1988962, 3955080, 4561013, 7551818, 7977144 and 32 more]; CPT1C [PMID 44, 1988962, 3955080, 4561013, 7551818, 7977144 and 32 more]; CPT2 [PMID 44, 1988962, 3955080, 4561013, 7551818, 7977144 and 32 more]; DGAT1 [PMID 4561013, 11481335, 12815048]; DGAT2 [PMID 4561013, 11481335, 12815048]; ECHS1 [PMID 220505, 4452359, 5671058, 6137188, 7567999, 7834997 and 2 more]; ELOVL4 [PMID 4561013, 11138005, 12815048, 15189125]; ENPP1 [PMID 3741411, 4561013, 6884990, 10884298, 12239217, 12543708 and 2 more]; FASN [PMID 220505, 2669958, 4561013, 5671058, 11756679, 12815048 and 1 more]; GNPAT [PMID 4561013, 9459311, 12815048]; GNPNAT1 [PMID 4561013, 12815048]; GPAT4 [PMID 4561013, 12815048]; GPD2 [PMID 1924964, 2009071, 2884217, 4561013, 7341659, 10843999 and 1 more]; HADH [PMID 220505, 4452359, 5671058, 6137188, 7567999, 7834997 and 2 more]; HIBCH [PMID 4561013, 8824301, 12815048]; HMGCR [PMID 4561013, 6833883, 12815048, 17015489, 18216769]; HMGCS1 [PMID 1358203, 4561013, 12815048]; HMGCS2 [PMID 1358203, 4561013, 12815048]; HSD17B10 [PMID 220505, 4452359, 5671058, 6137188, 7567999, 7834997 and 2 more]; HSD17B4 [PMID 220505, 4452359, 5671058, 6137188, 7567999, 7834997 and 2 more]; IDH1 [PMID 1735445, 1988962, 2355017, 4561013, 6361812, 7892212 and 1 more]; IDH2 [PMID 1735445, 1988962, 2355017, 4561013, 6361812, 7892212 and 1 more].
GLYCTK catalyses a step that follows the step catalysed by LEFTY1 [PMID 438652, 4561013, 6173037, 10749848, 10884298, 12815048 and 1 more]; MECR [PMID 220505, 4452359, 5671058, 6137188, 7567999, 7834997 and 2 more]; MOGAT1 [PMID 4561013, 12815048]; MOGAT2 [PMID 4561013, 12815048]; NUDT12 [PMID 3741411, 4561013, 6884990, 10884298, 12239217, 12543708 and 2 more]; OLAH [PMID 220505, 5671058, 9159116]; PECR [PMID 220505, 4452359, 5671058, 6137188, 7567999, 7834997 and 2 more]; PIGW [PMID 4561013, 12815048, 14517336]; PYCR1 [PMID 438652, 4561013, 6173037, 10749848, 10884298, 12815048 and 1 more]; PYCR2 [PMID 438652, 4561013, 6173037, 10749848, 10884298, 12815048 and 1 more]; PYCR3 [PMID 438652, 4561013, 6173037, 10749848, 10884298, 12815048 and 1 more]; SAT1 [PMID 4561013, 12803540, 12815048]; SAT2 [PMID 4561013, 12803540, 12815048]; SLC25A16 [PMID 4561013, 12815048, 14598172]; SLC27A2 [PMID 4561013, 12815048]; SLC33A1 [PMID 4561013, 12815048]; SOAT1 [PMID 4561013, 8407899, 12815048, 15850387]; SOAT2 [PMID 4561013, 12815048]; SPTLC1 [PMID 4561013, 12815048]; SPTLC2 [PMID 4561013, 12815048]; TUBA8 [PMID 220505, 4452359, 5671058, 6137188, 7567999, 7834997 and 2 more].
GLYCTK catalyses a step that precedes the step catalysed by ALDH1A3 [PMID 220505, 5671058, 11579996, 11946484]; ALDH3A1 [PMID 220505, 5671058, 11579996, 11946484]; ALDH3B1 [PMID 220505, 5671058, 11579996, 11946484]; ALDH3B2 [PMID 220505, 5671058, 11579996, 11946484]; BPNT1 [PMID 4561013, 10224133, 12815048]; COASY [PMID 220505, 5671058]; ECHS1 [PMID 4452359, 4561013, 6137188, 7567999, 7834997, 8962082 and 2 more]; FASN [PMID 4561013, 11756679, 12815048, 15507492]; HADH [PMID 4452359, 4561013, 6137188, 7567999, 7834997, 8962082 and 2 more]; HSD17B10 [PMID 4452359, 4561013, 6137188, 7567999, 7834997, 8962082 and 2 more]; HSD17B4 [PMID 4452359, 4561013, 6137188, 7567999, 7834997, 8962082 and 2 more]; MECR [PMID 4452359, 4561013, 6137188, 7567999, 7834997, 8962082 and 2 more]; OLAH [PMID 4561013, 9159116, 12815048]; PECR [PMID 4452359, 4561013, 6137188, 7567999, 7834997, 8962082 and 2 more]; SGPL1 [PMID 220505, 5671058, 13163064, 15105273, 15659606]; TUBA8 [PMID 4452359, 4561013, 6137188, 7567999, 7834997, 8962082 and 2 more].
GLYCTK controls consumption of apo-[acyl-carrier protein] [PMID 4561013, 12815048]; coenzyme A(4-) [PMID 4561013, 12815048]; holo-[acyl-carrier protein] [PMID 220505, 5671058].
GLYCTK controls production of adenosine 3',5'-bismonophosphate(4-) [PMID 4561013, 12815048]; apo-[acyl-carrier protein] [PMID 220505, 5671058]; holo-[acyl-carrier protein] [PMID 4561013, 12815048]; pantetheine 4'-phosphate(2-) [PMID 220505, 5671058].